A human disease entry

Genes
- (HES) FIP1L1-PDGFRA (platelet derived growth factor receptor alpha)

Pathogens
- Parasitic (helminths, ectoparasites, Isospora, Sarcocystis)
- Fungal (coccidiomycosis)
- Viral (HIV, HTLV)
- Bacterial (Mycobacterium tuberculosis)

Drugs
- Imatinib mesylate (FIP1L1-PDGFRA positive)

The disease described above: Hypereosinophilic syndrome
KEGG disease H01599
Category: Cancer

Hypereosinophilic syndrome (HES) is a heterogeneous group of rare disorders characterized by marked blood or tissue eosinophilia resulting in a wide variety of clinical manifestations. A number of HES subtypes, or variants, have recently been identified. The best characterized of the clonal molecular defects implicated in myeloproliferative variant HES is the 800-kb interstitial deletion on chromosome 4q12 resulting in the fusion of 2 distinct genes, Fip1-like 1 (FIP1L1) and platelet-derived growth factor receptor-a (PDGFRA), leading to the FIP1L1-PDGFRA fusion kinase. PDGFR is a membrane-bound tyrosine kinase receptor and the fusion PDGFRA kinase has constitutive/unregulated tyrosine kinase activity. The lymphocytic HES variant is associated with T-cell clones producing interleukin-5 (IL-5) and can evolve into lymphoma. While myeloproliferative and lymphocytic HES are well established and permit elimination of the term, idiopathic, to these varieties, most HES patients do not fall into these categories and are classified as complex.

Classification
- Human diseases in ICD-11 classification > 02 Neoplasms > Neoplasms of haematopoietic or lymphoid tissues > Myeloproliferative neoplasms > 2A20  Non mast cell myeloproliferative neoplasms

Cross-references
- ICD-11: 2A20.3
- ICD-10: D47.5
- MeSH: D017681
- OMIM: 607685

References
- Curtis C and Ogbogu P. Hypereosinophilic Syndrome. Clin Rev Allergy Immunol 50:240-51 (2016) PMID:26475367 [gene, env_factor, drug]
- Hsieh FH. Hypereosinophilic syndrome. Ann Allergy Asthma Immunol 112:484-8 (2014) PMID:24726650 [description, gene, drug]
- Klion A. Hypereosinophilic syndrome: current approach to diagnosis and treatment. Annu Rev Med 60:293-306 (2009) PMID:19630574 [description, drug]
- Wilkins HJ et al. Hypereosinophilic syndrome: an update. Am J Hematol 80:148-57 (2005) PMID:16184589 [drug]
- Gleich GJ and Leiferman KM. The hypereosinophilic syndromes: current concepts and treatments. Br J Haematol 145:271-85 (2009) PMID:19243381 [description, gene, drug]
- Gotlib J. Eosinophilic myeloid disorders: new classification and novel therapeutic strategies. Curr Opin Hematol 17:117-24 (2010) PMID:20071982 [gene, marker, drug]
- Cools J et al. A tyrosine kinase created by fusion of the PDGFRA and FIP1L1 genes as a therapeutic target of imatinib in idiopathic hypereosinophilic syndrome. N Engl J Med 348:1201-14 (2003) PMID:12660384 [HES]
